Fatty acid biosynthesis in Escherichia coli
Subsystem of Escherichia_coli_MG1655_HMOs (BioModels MODEL2405300001), a genome-scale metabolic model of Escherichia coli. It holds 3 reactions and 8 genes.
The model assigns no subsystems; reactions are grouped by the KEGG pathway of their KEGG reaction, so a group may be only a fragment of its pathway.

1. 3-hydroxyacyl-[acyl-carrier-protein] dehydratase (n-C8:0) (3HAD80), EC 2.3.1.-, 2.3.1.85, 2.3.1.86, 4.2.1.58, 4.2.1.59, 4.2.1.61
   (R)-3-Hydroxyoctanoyl-[acyl-carrier protein] -> H2O + Trans-Oct-2-enoyl-[acyl-carrier protein]  (cytosol)
   Genes: NP_414722.1 or NP_415474.1

2. Acetyl-CoA carboxylase (ACCOAC), EC 6.4.1.2
   Acetyl-CoA + ATP + Bicarbonate -> ADP + H+ + Malonyl CoA + Phosphate  (cytosol)
   Genes: (NP_414727.1 and NP_417722.1) or (NP_414727.1 and NP_416819.1 and NP_417722.1) or (NP_414727.1 and NP_416819.1 and NP_417721.1 and NP_417722.1)

3. Malonyl-CoA-ACP transacylase (MCOATA), EC 2.3.1.-, 2.3.1.0, 2.3.1.39, 2.3.1.85, 2.3.1.86
   Acyl carrier protein + Malonyl CoA <-> Coenzyme A + Malonyl-[acyl-carrier protein]  (cytosol)
   Genes: NP_415610.1 and NP_415612.1

Genes: NP_414722.1, NP_415474.1, NP_414727.1, NP_417722.1, NP_416819.1, NP_417721.1, NP_415610.1, NP_415612.1